Relations of Homo sapiens RAD17 in PhosphoSitePlus, through Pathway Commons

RAD17 has its phosphorylation controlled by ATM [PMID 10608806, 11418864, 11687627, 14871926, 16705183, 16872911 and 12 more]; ATR [PMID 10608806, 11418864, 11687627, 14871926, 16705183, 16872911 and 11 more]; CSNK1E [PMID 31353086]; CSNK2A1 [PMID 29902452, 31353086]; CSNK2B [PMID 29902452, 31353086].